MNXR129448: reaction in the MetaNetX namespace

Reaction: Octanoylated lipoyl protein (MNXM168740) + H2O (WATER) = octan-1-ol (MNXM2410) + tripeptide (MNXM733318)
Not balanced or not checked.
Compounds:
- Octanoylated lipoyl protein (MNXM168740; sabiorkM:24944)
- H2O (WATER; mnx:WATER), H2O, charge 0, SMILES [H]O[H]
- octan-1-ol (MNXM2410; chebi:16188), C8H18O, charge 0, SMILES CCCCCCCCO
- tripeptide (MNXM733318; chebi:47923), C6H8N3O4*3, charge 0, SMILES [*]C(N)C(=O)NC([*])C(=O)NC([*])C(=O)O

The same reaction in each source database:
- SABIO-RK 10108: H2O + Octanoylated lipoyl protein = Protein + Octanol
